EC 1.7.3.3: factor-independent urate hydroxylase (BRENDA) (part 5 of 5)

Wang, J.; Zhang, L.; Rao, J.; Yang, L.; Yang, X.; Liao, F. Design of Bacillus fastidious uricase mutants bearing long lagging phases before exponential decreases of activities under physiological conditions (2021), Protein J., 40, 765-775 .
Organisms: Metabacillus fastidiosus
Protein: C5HDG5
Natural substrates and products: urate + O2 + H2O -> 5-hydroxyisourate + H2O2
Inhibitors (-): oxonate (competitive inhibitor)
Ki: 0.00035 mM for oxonate (mutant enzyme V144A/Y319R, at pH 7.4 and 25°C); 0.00042 mM for oxonate (mutant enzyme Y319R, at pH 7.4 and 25°C); 0.00045 mM for oxonate (mutant enzyme V144A, at pH 7.4 and 25°C); 0.00052 mM for oxonate (wild type enzyme, at pH 7.4 and 25°C); 0.0042 mM for oxonate (mutant enzyme Y319R, at pH 9.2 and 25°C); 0.0049 mM for oxonate (mutant enzyme V144A, at pH 9.2 and 25°C); 0.0049 mM for oxonate (mutant enzyme V144A/Y319R, at pH 9.2 and 25°C); 0.0056 mM for oxonate (wild type enzyme, at pH 9.2 and 25°C)
KM: 0.23 mM for Urate (mutant enzyme V144A, at pH 9.2 and 25°C); 0.24 mM for Urate (mutant enzyme V144A, at pH 7.4 and 25°C); 0.247 mM for Urate (wild type enzyme, at pH 7.4 and 25°C); 0.267 mM for Urate (wild type enzyme, at pH 9.2 and 25°C); 0.28 mM for Urate (mutant enzyme Y319R, at pH 9.2 and 25°C); 0.29 mM for Urate (mutant enzyme Y319R, at pH 7.4 and 25°C); 0.293 mM for Urate (mutant enzyme V144A/Y319R, at pH 9.2 and 25°C); 0.3 mM for Urate (mutant enzyme V144A/Y319R, at pH 7.4 and 25°C)
Specific activity: 9 µmol/min/mg (wild type enzyme, at pH 9.2 and 25°C); 9.2 µmol/min/mg (mutant enzyme Y319R, at pH 9.2 and 25°C); 11.3 µmol/min/mg (mutant enzyme V144A/Y319R, at pH 9.2 and 25°C); 11.4 µmol/min/mg (mutant enzyme V144A, at pH 9.2 and 25°C)
Variants: V144A (the mutant has about 25% increase of the activity against wild type); V144A/Y319R (the mutant has about 25% increase of the activity against wild type); V144A/Y319R (the mutant shows an approximately 4 week lagging phase before the exponential activity decrease, an apparent half-life of activity nearly 3folds of mutant V144A, but comparable activity); Y319R (the mutant shows wild type activity and has much stronger thermostability than the wild type enzyme)
Subunits: homotetramer (4 *35 000, SDS-PAGE)
Cloning: expressed in Escherichia coli BL21(DE3) cells
Purification: DEAE cellulose column chromatography
Names used: uricase